Acetol (cpd03105) in ModelSEED biochemistry

formula C3H6O2, charge 0, mass 74.0; SMILES CC(=O)CO; InChIKey XLSMFKSTNGKWQX-UHFFFAOYSA-N

Synonyms: 1-Hydroxy-2-propanone; 1-hydroxy-2-propanone; 1-hydroxyacetone; 1-hydroxypropan-2-one; 2-Ketopropyl alcohol; 2-ketopropyl alcohol; Acetone alcohol; Hydroxyacetone

KEGG C05235; MetaCyc ACETOL; ChEBI 27957; BiGG acetol

Formed in:
- NADPH + H+ + 2-Oxopropanal <=> NADP + Acetol (rxn01832, EC 1.1.1.-)
- Pyruvate + Formaldehyde + H+ => CO2 + Acetol (rxn20837)
- O2 + Acetone + Reduced-Flavoproteins <=> H2O + H+ + Acetol + Oxidized-Flavoproteins (rxn25044, EC 1.14.14.1)
- NAD + (S)-Propane-1,2-diol <=> NADH + H+ + Acetol (rxn25047)
- NADH + H+ + 2-Oxopropanal <=> NAD + Acetol (rxn26144, EC 1.1.1.-)
- NAD + 1,2-Propanediol <=> NADH + H+ + Acetol (rxn40452)
- L-Tyrosine + D-Ribulose5-phosphate => H2O + Phosphate + Formaldehyde + H+ + Acetol + (2S)-3-(4-hydroxyphenyl)-2-isocyanopropanoate (rxn42764, EC 4.1.99.24)
- L-Tryptophan + D-Ribulose5-phosphate => H2O + Phosphate + Formaldehyde + H+ + Acetol + (2S)-3-(1H-indol-3-yl)-2-isocyanopropanoate (rxn42838, EC 4.1.99.25)
- O2 + Acetone + Reduced flavin <=> H2O + H+ + Acetol + Flavin (rxn43476)
- NADH + O2 + H+ + Acetone => H2O + NAD + Acetol (rxn47406)
- (S)-2,3-dihydroxypropane-1-sulfonate => Sulfite + Acetol (rxn56559)
- NADP + (S)-Propane-1,2-diol <=> NADPH + H+ + Acetol (rxn57564)
Consumed in:
- NADH + H+ + Acetol <=> NAD + (R)-1,2-Propanediol (rxn08122)
- NADPH + O2 + Acetol => H2O + NADP + Acetate + Formaldehyde (rxn25048, EC 1.14.13.M34)
- O2 + Acetol + Reduced flavin <=> H2O + 2 H+ + Flavin + 1,1-dihydroxypropan-2-one (rxn40600)
- O2 + Acetol + Reduced flavin <=> 2 H2O + H+ + 2-Oxopropanal + Flavin (rxn45194)
- NADPH + O2 + H+ + Acetol => H2O + NADP + hydroxymethylene acetate (rxn48129)